4-(glutathion-S-yl)-2,5,6-trichloroisophthalonitril (cpd47187) in ModelSEED biochemistry

formula C18H15Cl3N5O6S, charge -1, mass 535.765; SMILES N#Cc1c(Cl)c(Cl)c(SC[C@H](NC(=O)CC[C@H]([NH3+])C(=O)[O-])C(=O)NCC(=O)[O-])c(C#N)c1Cl; InChIKey XZUYBFPHKLNLOY-UWVGGRQHSA-M

MetaCyc CPD-24312

Formed in:
- GSH + Daconil <=> H+ + Cl- + 4-(glutathion-S-yl)-2,5,6-trichloroisophthalonitril (rxn59416)
Consumed in:
- GSH + 4-(glutathion-S-yl)-2,5,6-trichloroisophthalonitril <=> H+ + Cl- + 4,6-bis(glutathion-S-yl)-2,5-dichloroisophthalonitril (rxn60216)